MNXR148533: N5-acyl-L-ornithine-ester hydrolase

Reaction: Alcohol (MNXM730842) + an N(5)-acyl-L-ornithine (MNXM96371) = an N(5)-acyl-L-ornithine ester (MNXM7581) + H2O (WATER)
Not balanced or not checked.
EC numbers: 3.1.1.48 (fusarinine-C ornithinesterase)

The same reaction in each source database:
- KEGG R04070 (N5-acyl-L-ornithine-ester hydrolase): N5-Acyl-L-ornithine ester + H2O <=> N5-Acyl-L-ornithine + Alcohol
